Leukocyte recruitment/activation leads to Increase in reactive oxygen and nitrogen species (RONS)
Key event relationship 1905, AOP-Wiki
Upstream event: Leukocyte recruitment/activation
Downstream event: Increase in reactive oxygen and nitrogen species (RONS)

Part of:
- Increased DNA damage leading to increased risk of breast cancer (AOP 293)
- Increased reactive oxygen and nitrogen species (RONS) leading to increased risk of breast cancer (AOP 294)

Description:
Leukocyte recruitment and activation increases reactive oxygen and nitrogen species (RONS).

Weight of evidence:
Biological Plausibility is High. Inflammation is commonly understood to generate RONS via inflammatory signaling and activated immune cells
Empirical Support is High. Signals arising from inflammation can be both pro- and anti-inflammatory, and both can have effects on RONS and downstream key events. Multiple inflammation-related factors increase RONS or oxidative damage, and the stressor ionizing radiation (IR) increases both inflammation-related signaling and RONS or oxidative damage over the same time points. Interventions to reduce inflammation also reduce RONS. The dose-dependence response to stressors is generally consistent between the two key events, although this is based on a small number of studies with some conflicting evidence.

Biological plausibility:
Biological Plausibility is High. Inflammation is commonly understood to generate RONS via inflammatory signaling and activated immune cells (Zhao and Robbins 2009; Ratikan, Micewicz et al. 2015; Blaser, Dostert et al. 2016). Inflammation-related signals contributing to RONS include the cytokines TNF-a, IL1, and INF and the JNK/MAPK pathway (Bubici, Papa et al. 2006; Yang, Elner et al. 2007; Blaser, Dostert et al. 2016), as well as neutrophil and macrophage immune cells (Jackson, Gajewski et al. 1989; Stevens, Bucurenci et al. 1992; Fan, Li et al. 2007; Lorimore, Chrystal et al. 2008; Rastogi, Boylan et al. 2013; Weigert, von Knethen et al. 2018).

Empirical evidence:
Empirical Support is High. Signals arising from inflammation can be both pro- and anti-inflammatory, and both can have effects on RONS and downstream key events. Multiple inflammation-related factors increase RONS or oxidative damage, and the stressor ionizing radiation (IR) increases both inflammation-related signaling and RONS or oxidative damage over the same time points. Interventions to reduce inflammation also reduce RONS. The dose-dependence response to stressors is generally consistent between the two key events, although this is based on a small number of studies with some conflicting evidence.
Multiple inflammation-related factors increase RONS or oxidative damage including neutrophils (Jackson, Gajewski et al. 1989; Stevens, Bucurenci et al. 1992), macrophages (Rastogi, Boylan et al. 2013), TNF-a (Fehsel, Kolb-Bachofen et al. 1991; Yan, Wang et al. 2006; Natarajan, Gibbons et al. 2007; Zhang, Zhu et al. 2017), and TGF-β (Shao, Folkard et al. 2008; Dickey, Baird et al. 2009; Dickey, Baird et al. 2012). Inflammation-related factors TGF-β, TNF-a, COX2, and NO are also implicated in the generation of RONS in bystander cells after IR (Shao, Folkard et al. 2008; Zhou, Ivanov et al. 2008; Wang, Wu et al. 2015).
IR increases both inflammation-related signaling and RONS or oxidative damage. This relationship has been shown in lung, liver, cardiac, and mammary tissue in animals (Azimzadeh, Scherthan et al. 2011; Chai, Lam et al. 2013; Azimzadeh, Sievert et al. 2015; Wang, Wu et al. 2015) and fibroblasts, keratinocytes, and glioblastoma cells in vitro (Narayanan, LaRue et al. 1999; Shao, Folkard et al. 2008; Zhou, Ivanov et al. 2008; Zhang, Zhu et al. 2017). Changes occur within 30 minutes (Narayanan, LaRue et al. 1999), and both responses are detectable hours (Shao, Folkard et al. 2008; Zhou, Ivanov et al. 2008; Azimzadeh, Scherthan et al. 2011; Wang, Wu et al. 2015; Zhang, Zhu et al. 2017), days (Shibata, Takaishi et al. 2010; Ameziane-El-Hassani, Talbot et al. 2015), or months (Azimzadeh, Sievert et al. 2015) after IR. When multiple time points are measured in the same study, inflammation and RONS follow the same time course after the radiation stimulus (Ha, Chung et al. 2010; Azimzadeh, Scherthan et al. 2011; Ameziane-El-Hassani, Talbot et al. 2015; Azimzadeh, Sievert et al. 2015; Zhang, Zhu et al. 2017).
A relatively small number of studies in a variety of cell types have examined both inflammatory markers and RONS across multiple doses. Three of these report dose-dependent increases in both intracellular RONS and inflammatory markers; one in which the key events are evaluated 1-24 hours after H2O2 application (Nakao, Kurokawa et al. 2008), and two others evaluating them 24 hours or 8-16 weeks after IR (Ha, Chung et al. 2010; Azimzadeh, Sievert et al. 2015). A fourth study reports a dose-dependent reduction in inflammation in response to treatment with antioxidants (Nakahira, Kim et al. 2006). In three other studies, some or all markers of inflammation increase at lower doses but decrease at higher doses (Saltman, Kraus et al. 2010; Black, Gordon et al. 2011; Zhang, Zhu et al. 2017). In two of these studies, RONS does not consistently increase with dose (Saltman, Kraus et al. 2010; Zhang, Zhu et al. 2017), however, this finding is consistent with findings from other studies about lack of dose-dependence of ROS measured at intermediate time points after IR. Similarly, 30 minutes after low dose IR IL8 is dose dependent while ROS is not (Narayanan, LaRue et al. 1999). The mixed inflammatory response at higher doses suggests that additional factors such as negative and positive feedback and crosstalk between pathways are also involved in the relationship between RONS and IR.
Reducing inflammation-related signals can reduce RONS. Inhibiting TGF-β, TNF-a, and IL13 reduces IR-induced RONS in glioblastoma cells, keratinocytes, and thyrocytes (Shao, Folkard et al. 2008; Ameziane-El-Hassani, Talbot et al. 2015; Zhang, Zhu et al. 2017), and inflammatory signal CCL2 is required for oxidative damage at a distance from tumors (Redon, Dickey et al. 2010).
In addition, COX2 inhibitors reduce oxidative and other DNA damage in lung, liver, fibroblasts, and bone marrow (Mukherjee, Coates et al. 2012; Chai, Lam et al. 2013) (Rastogi, Coates et al. 2012; Hosseinimehr, Nobakht et al. 2015) and mutations in lung fibroblasts (Zhou, Ivanov et al. 2005). However, multiple non-steroidal anti-inflammatory agents (NSAIDS) also have direct antioxidant activity (Asanuma, Nishibayashi-Asanuma et al. 2001), so the reduction of RONS with NSAIDS may reflect a direct action on RONS rather than the effect of decreased inflammation.

Feedback loops:
RONS activates or is essential to many inflammatory pathways including TGF-β (Barcellos-Hoff and Dix 1996; Jobling, Mott et al. 2006), TNF (Blaser, Dostert et al. 2016), Toll-like receptor (TLR) (Park, Jung et al. 2004; Nakahira, Kim et al. 2006; Powers, Szaszi et al. 2006; Miller, Goodson et al. 2017; Cavaillon 2018), and NF-kB signaling (Gloire, Legrand-Poels et al. 2006; Morgan and Liu 2011). These interactions principally involve ROS, but RNS can indirectly activate TLRs and possibly NF-kB.

References:
Ameziane-El-Hassani, R., M. Talbot, et al. (2015). "NADPH oxidase DUOX1 promotes long-term persistence of oxidative stress after an exposure to irradiation." Proceedings of the National Academy of Sciences of the United States of America 112(16): 5051-5056.
Asanuma, M., S. Nishibayashi-Asanuma, et al. (2001). "Neuroprotective effects of non-steroidal anti-inflammatory drugs by direct scavenging of nitric oxide radicals." J Neurochem 76(6): 1895-1904.
Azimzadeh, O., H. Scherthan, et al. (2011). "Rapid proteomic remodeling of cardiac tissue caused by total body ionizing radiation." Proteomics 11(16): 3299-3311.
Azimzadeh, O., W. Sievert, et al. (2015). "Integrative proteomics and targeted transcriptomics analyses in cardiac endothelial cells unravel mechanisms of long-term radiation-induced vascular dysfunction." J Proteome Res 14(2): 1203-1219.
Black, A. T., M. K. Gordon, et al. (2011). "UVB light regulates expression of antioxidants and inflammatory mediators in human corneal epithelial cells." Biochem Pharmacol 81(7): 873-880.
Blaser, H., C. Dostert, et al. (2016). "TNF and ROS Crosstalk in Inflammation." Trends in cell biology 26(4): 249-261.
Bubici, C., S. Papa, et al. (2006). "Mutual cross-talk between reactive oxygen species and nuclear factor-kappa B: molecular basis and biological significance." Oncogene 25(51): 6731-6748.
Chai, Y., R. K. Lam, et al. (2013). "Radiation-induced non-targeted response in vivo: role of the TGFbeta-TGFBR1-COX-2 signalling pathway." Br J Cancer 108(5): 1106-1112.
Dickey, J. S., B. J. Baird, et al. (2012). "Susceptibility to bystander DNA damage is influenced by replication and transcriptional activity." Nucleic acids research 40(20): 10274-10286.
Dickey, J. S., B. J. Baird, et al. (2009). "Intercellular communication of cellular stress monitored by gamma-H2AX induction." Carcinogenesis 30(10): 1686-1695.
Fan, J., Y. Li, et al. (2007). "Hemorrhagic shock induces NAD(P)H oxidase activation in neutrophils: role of HMGB1-TLR4 signaling." J Immunol 178(10): 6573-6580.
Fehsel, K., V. Kolb-Bachofen, et al. (1991). "Analysis of TNF alpha-induced DNA strand breaks at the single cell level." Am J Pathol 139(2): 251-254.
Ha, Y. M., S. W. Chung, et al. (2010). "Molecular activation of NF-kappaB, pro-inflammatory mediators, and signal pathways in gamma-irradiated mice." Biotechnol Lett 32(3): 373-378.
Hosseinimehr, S. J., R. Nobakht, et al. (2015). "Radioprotective effect of mefenamic acid against radiation-induced genotoxicity in human lymphocytes." Radiat Oncol J 33(3): 256-260.
Jackson, J. H., E. Gajewski, et al. (1989). "Damage to the bases in DNA induced by stimulated human neutrophils." J Clin Invest 84(5): 1644-1649.
Lorimore, S. A., J. A. Chrystal, et al. (2008). "Chromosomal instability in unirradiated hemaopoietic cells induced by macrophages exposed in vivo to ionizing radiation." Cancer Res 68(19): 8122-8126.
Mukherjee, D., P. J. Coates, et al. (2012). "The in vivo expression of radiation-induced chromosomal instability has an inflammatory mechanism." Radiation research 177(1): 18-24.
Nakahira, K., H. P. Kim, et al. (2006). "Carbon monoxide differentially inhibits TLR signaling pathways by regulating ROS-induced trafficking of TLRs to lipid rafts." J Exp Med 203(10): 2377-2389.
Nakao, N., T. Kurokawa, et al. (2008). "Hydrogen peroxide induces the production of tumor necrosis factor-alpha in RAW 264.7 macrophage cells via activation of p38 and stress-activated protein kinase." Innate Immun 14(3): 190-196.
Narayanan, P. K., K. E. LaRue, et al. (1999). "Alpha particles induce the production of interleukin-8 by human cells." Radiation research 152(1): 57-63.
Natarajan, M., C. F. Gibbons, et al. (2007). "Oxidative stress signalling: a potential mediator of tumour necrosis factor alpha-induced genomic instability in primary vascular endothelial cells." Br J Radiol 80 Spec No 1: S13-22.
Rastogi, S., M. Boylan, et al. (2013). "Interactions of apoptotic cells with macrophages in radiation-induced bystander signaling." Radiation research 179(2): 135-145.
Rastogi, S., P. J. Coates, et al. (2012). "Bystander-type effects mediated by long-lived inflammatory signaling in irradiated bone marrow." Radiation research 177(3): 244-250.
Ratikan, J. A., E. D. Micewicz, et al. (2015). "Radiation takes its Toll." Cancer Lett 368(2): 238-245.
Redon, C. E., J. S. Dickey, et al. (2010). "Tumors induce complex DNA damage in distant proliferative tissues in vivo." Proceedings of the National Academy of Sciences of the United States of America 107(42): 17992-17997.
Saltman, B., D. H. Kraus, et al. (2010). "In vivo and in vitro models of ionizing radiation to the vocal folds." Head Neck 32(5): 572-577.
Shao, C., M. Folkard, et al. (2008). "Role of TGF-beta1 and nitric oxide in the bystander response of irradiated glioma cells." Oncogene 27(4): 434-440.
Shibata, W., S. Takaishi, et al. (2010). "Conditional deletion of IkappaB-kinase-beta accelerates helicobacter-dependent gastric apoptosis, proliferation, and preneoplasia." Gastroenterology 138(3): 1022-1034 e1021-1010.
Stevens, C. R., N. Bucurenci, et al. (1992). "Application of methionine as a detector molecule for the assessment of oxygen radical generation by human neutrophils and endothelial cells." Free Radic Res Commun 17(2): 143-154.
Wang, T. J., C. C. Wu, et al. (2015). "Induction of Non-Targeted Stress Responses in Mammary Tissues by Heavy Ions." PLoS One 10(8): e0136307.
Weigert, A., A. von Knethen, et al. (2018). "Redox-signals and macrophage biology." Mol Aspects Med 63: 70-87.
Yan, B., H. Wang, et al. (2006). "Tumor necrosis factor-alpha is a potent endogenous mutagen that promotes cellular transformation." Cancer Res 66(24): 11565-11570.
Yang, D., S. G. Elner, et al. (2007). "Pro-inflammatory cytokines increase reactive oxygen species through mitochondria and NADPH oxidase in cultured RPE cells." Exp Eye Res 85(4): 462-472.
Zhang, Q., L. Zhu, et al. (2017). "Ionizing radiation promotes CCL27 secretion from keratinocytes through the cross talk between TNF-alpha and ROS." J Biochem Mol Toxicol 31(3).
Zhao, W. and M. E. Robbins (2009). "Inflammation and chronic oxidative stress in radiation-induced late normal tissue injury: therapeutic implications." Curr Med Chem 16(2): 130-143.
Zhou, H., V. N. Ivanov, et al. (2005). "Mechanism of radiation-induced bystander effect: role of the cyclooxygenase-2 signaling pathway." Proceedings of the National Academy of Sciences of the United States of America 102(41): 14641-14646.
Zhou, H., V. N. Ivanov, et al. (2008). "Mitochondrial function and nuclear factor-kappaB-mediated signaling in radiation-induced bystander effects." Cancer Res 68(7): 2233-2240.